MNXR206440: reaction in the MetaNetX namespace

Reaction: hydrogencarbonate [side 1] + prostaglandin I2(1-) [side 2] = hydrogencarbonate [side 2] + prostaglandin I2(1-) [side 1]
Mass and charge balanced. Transport between compartments.
Compounds:
- hydrogencarbonate (MNXM1094693; chebi:17544), CHO3, charge -1, SMILES [H]OC(=O)[O-]
- prostaglandin I2(1-) (MNXM1560735; vmhM:prostgi2), C20H31O5, charge -1, SMILES CCCCC[C@H](O)/C=C\[C@@H]1[C@H]2C/C(=C/CCCC(=O)[O-])O[C@H]2C[C@H]1O

The same reaction in each source database:
- VMH PROSTGI2t: Bicarbonate [cytosol] + prostaglandin I2(1-) [extracellular] => Bicarbonate [extracellular] + prostaglandin I2(1-) [cytosol]
